Traf3 (MGI:MGI:108041)
GO-CAM causal activity model. Organism: Mus musculus.

Annotated activities:
- Traf3 has protein binding; input Nlrp12 [PMID 22503542]